EC 3.1.1.34: lipoprotein lipase (BRENDA) (part 7 of 7)
Reaction: triacylglycerol + H2O = diacylglycerol + a carboxylate

Renaturation:
- after fulll denaturation in 6 M guanidinium choride or after dissociation in monomers in 1 M guanidinium chloride. Presence of Ca2+ is crucial for reactivation, which involves at least two steps. First step is rapid and results in formation of an inactive monomer with a completely folded C-terminal domain, second step is promoted by Ca2+ and converts enzyme monomers to dimerization-competent and more tightly folded monomers that rapidly form active dimers. Proline isomerization is rate-limiting for the second step; Bos taurus [Zhang 2005]

Application:
- medicine (LPL mutations represent a risk factor which contributes to the development of cardiovascular disease); Homo sapiens [Glisic 2008]
- medicine (comparison of protein and mRNA levels of enzyme and several muscle lipid-binding proteins in healthy, nonobese, nontrained, moderately trained, and endurance-trained women and men. In the nontrained state, women have higher muscle RNA levels of several proteins related to lipid metabolism compared with men. In the endurance-trained state, only the gender difference in lipoprotein lipase mRNA persists); Homo sapiens [Kiens 2004]
- medicine (determination of enzyme and of hepatic triacylglycerol lipase activity and comparison with serum adiponectin levels in Japanese hyperlipidemic men. Co-linearity between insulin sensitivity and adiponectin as well as insulin sensitivity and enzyme/hepatic triacylglycerol lipase activity); Homo sapiens [Kobayashi 2005]
- medicine (enzyme significantly suppresses TNF-alpha-induced gene expression, and this suppression is reversed by tetrahydrolipstatin and heparinase. In contrast, enzyme synergistically enhances IFN-gamma-induced gene expression); Homo sapiens [Kota 2005]
- medicine (excess vascular wall LpL augments vascular dysfunction in the setting of inflammation); Homo sapiens [Takahashi 2008]
- medicine (expression of enzyme in transgenic rabbit, no significant difference in plasma glucose clearance rate between transgenic and control animals. Transgenic animals show reduced plasma levels for free fatty acids and glucose and increased postheparin plasma enzyme activity); Homo sapiens [Liu 2005]
- medicine (heparin-resistant binding of monomeric enzyme to monocytes and macrophages. Enzyme-mediated binding of low density lipoproteins to cell surfaces is enhanced in presence of dexamethasone); Bos taurus [Makoveichuk 2004]
- medicine (measurement of enzyme activity using intravenous fat tolerance test before and after oral administration of glucose. Enzyme activity decreases to 78% and 73% of control levels 2 and 4 h after glucose administration, resp. Use of intravenous fat tolerance test for studying acute changes in enzyme activity); Homo sapiens [Jindrichova 2006]
- medicine (retinoid X receptor gamma-deficient mice, increase in activity of skeletal muscle enzyme isoform, but no increase in enzyme activity in adipose and cardiac tissue. Resistance of animals to gain in fat mass in response to high-fat feeding through up-regulation of enzyme activity in skeletal muscle); Mus musculus [Haugen 2004]
- medicine (the intravenous fat tolerance test is a promising approach for studying acute changes in LPL activity in circulation); Homo sapiens [Jindrichova 2007]
- synthesis (enantiomerically enriched diarylmethanols are useful as the precursors or building blocks for the synthesis of pharmaceutically important compounds such as antihistaminic, antiarrhythmic, and anticholinergic agents. Successful application of this LPL preparation (LPL-D1) to the dynamic kinetic resolution (DKR) of diarylmethanols including aryl heteroarylmethanols, method, overview); Burkholderia sp. [Lee 2015]

Names used:
- cf. EC 3.1.1.6; Burkholderia sp. [Lee 2015]
- adipose tissue LPL; Homo sapiens [Heerwagen 2018]
- BSLPL; Burkholderia sp. [Oh 2016]
- Burkholderia species lipoprotein lipase; Burkholderia sp. [Oh 2016]
- DAG lipase; Rattus norvegicus [Liu 2008]
- DAGL; Rattus norvegicus [Liu 2008]
- diacylglycerol lipase; Rattus norvegicus [Liu 2008]
- heparin-releasable protein lipase; Mus musculus [Xu 2003]
- LIPL; Homo sapiens [Holmes 2011]
- lipoprotein lipase; Homo sapiens [Cerne 2007]
- LPL; Bos taurus, Homo sapiens, Oncorhynchus mykiss, Rattus norvegicus, Mus musculus, Dicentrarchus labrax, Danio rerio, Planiliza haematocheilus, Aspergillus niger, Burkholderia sp. [Lambert 2000, Kidani 2002, Yamamoto 2003, Kokotos 2000, Esenabhalu 2002, Lindberg 2002, Hussain 2000, Ranganathan 2000, Roh 2001, Fan 2001, Haemmerle 2002, McIlhargey 2003, Zhang 2003, Lookene 2003, Keiper 2001, Rinninger 2001, McCoy 2002, Xu 2003, Davies 2001, Andreo 2007, Kewalramani 2008, Yamashita 2008, Sakayama 2008, Takahashi 2008, Unal 2008]
- LPL; further papers [Chou 2008, Ricart-Jane 2008, Kim 2008, Jose Ibanez 2008, Boualga 2009, Chen 2009, Tory 2008, Gin 2008, Weinstein 2008, Shan 2009, Chang 2009, Pak-Dek 2008, Chen 2008, Imamura 2008, Maingrette 2008, Jensen 2008, Goldberg 2009, Davies 2008, Shearer 2008, Glisic 2008, Harris 2008, Yau 2009, Holmes 2011, Nielsen 2010, Wassef 2011]
- LPL; further papers [Nishitsuji 2011, Basu 2011, Donahoo 2011, Wang 2010, Wang 2011, Voss 2011, Shimizu 2010, Badia-Villanueva 2014, Bartelt 2013, Kersten 2014, Feng 2014, Wang 2013, Wang 2018, Hayne 2017, Ding 2015, Bruce 2018, Reimund 2017, Oh 2016, Zemankova 2015, Heerwagen 2018, Soendergaard 2017, Fu 2015]
- LPL-D1; Burkholderia sp. [Lee 2015]
- placental lipoprotein lipase; Homo sapiens [Heerwagen 2018]
- pLPL; Homo sapiens [Heerwagen 2018]

Organism:
- male C57BL/6 mice; Mus musculus [Dallinga-Thie 2007]

References:
[Lambert 2000] Lambert, D.A.; Smith, L.C.; Pownall, H.; Sparrow, J.T.; Nicolas, J.P.; Gotto, A.M. Hydrolysis of phospholipids by purified milk lipoprotein lipase. Effect of apoprotein CII, CIII, A and E, and synthetic fragments (2000), Clin. Chim. Acta, 291, 19-33.
[Kidani 2002] Kidani, T.; Sakayama, K.; Masuno, H.; Takubo, N.; Matsuda, Y.; Okuda, H.; Yamamoto, H. Active-dimeric form of lipoprotein lipase increases in the adipose tissue of patients with rheumatoid arthritis treated with prednisolone (2002), Biochim. Biophys. Acta, 1584, 31-36.
[Yamamoto 2003] Yamamoto, M.; Morita, S.Y.; Kumon, M.; Kawabe, M.; Nishitsuji, K.; Saito, H.; Vertut-Doi, A.; Nakano, M.; Handa, T. Effects of plasma apolipoproteins on lipoprotein lipase-mediated lipolysis of small and large lipid emulsions (2003), Biochim. Biophys. Acta, 1632, 31-39.
[Kokotos 2000] Kokotos, G.; Kotsovolou, S.; Constantinou-Kokotou, V.; Wu, G.; Olivecrona, G. Inhibition of lipoprotein lipase by alkanesulfonyl fluorides (2000), Bioorg. Med. Chem. Lett., 10, 2803-2806.
[Esenabhalu 2002] Esenabhalu, V.E.; Cerimagic, M.; Malli, R.; Osibow, K.; Levak-Frank, S.; Frieden, M.; Sattler, W.; Kostner, G.M.; Zechner, R.; Graier, W.F. Tissue-specific expression of human lipoprotein lipase in the vascular system affects vascular reactivity in transgenic mice (2002), Br. J. Pharmacol., 135, 143-154.
[Lindberg 2002] Lindberg, A.; Olivecrona, G. Lipoprotein lipase from rainbow trout differs in several respects from the enzyme in mammals (2002), Gene, 292, 213-223.
[Hussain 2000] Hussain, M.M.; Obunike, J.C.; Shaheen, A.; Hussain, M.J.; Shelness, G.S.; Goldberg, I.J. High affinity binding between lipoprotein lipase and lipoproteins involves multiple ionic and hydrophobic interactions, does not require enzyme activity, and is modulated by glycosaminoglycans (2000), J. Biol. Chem., 275, 29324-29330.
[Ranganathan 2000] Ranganathan, G.; Li, C.; Kern, P.A. The translational regulation of lipoprotein lipase in diabetic rats involves the 3'-untranslated region of the lipoprotein lipase mRNA (2000), J. Biol. Chem., 275, 40986-40991.
[Roh 2001] Roh, C.; Roduit, R.; Thorens, B.; Fried, S.; Kandror, K.V. Lipoprotein lipase and leptin are accumulated in different secretory compartments in rat adipocytes (2001), J. Biol. Chem., 276, 35990-35994.
[Fan 2001] Fan, J.; Unoki, H.; Kojima, N.; Sun, H.; Shimoyamada, H.; Deng, H.; Okazaki, M.; Shikama, H.; Yamada, N.; Watanabe, T. Overexpression of lipoprotein lipase in transgenic rabbits inhibits diet-induced hypercholesterolemia and atherosclerosis (2001), J. Biol. Chem., 276, 40071-40079.
[Haemmerle 2002] Haemmerle, G.; Zimmermann, R.; Strauss, J.G.; Kratky, D.; Riederer, M.; Knipping, G.; Zechner, R. Hormone-sensitive lipase deficiency in mice changes the plasma lipid profile by affecting the tissue-specific expression pattern of lipoprotein lipase in adipose tissue and muscle (2002), J. Biol. Chem., 277, 12946-12952.
[McIlhargey 2003] McIlhargey, T.L.; Yang, Y.; Wong, H.; Hill, J.S. Identification of a lipoprotein lipase cofactor-binding site by chemical cross-linking and transfer of apolipoprotein C-II-responsive lipolysis from lipoprotein lipase to hepatic lipase (2003), J. Biol. Chem., 278, 23027-23035.
[Zhang 2003] Zhang, L.; Wu, G.; Tate, C.G.; Lookene, A.; Olivecrona, G. Calreticulin promotes folding/dimerization of human lipoprotein lipase expressed in insect cells (sf21) (2003), J. Biol. Chem., 278, 29344-29351.
[Lookene 2003] Lookene, A.; Zhang, L.; Tougu, V.; Olivecrona, G. 1,1'-bis(anilino)-4-,4'-bis(naphtalene)-8,8'-disulfonate acts as an inhibitor of lipoprotein lipase and competes for binding with apolipoprotein CII (2003), J. Biol. Chem., 278, 37183-37194.
[Keiper 2001] Keiper, T.; Schneider, J.G.; Dugi, K.A. Novel site in lipoprotein lipase (LPL415-438) essential for substrate interaction and dimer stability (2001), J. Lipid Res., 42, 1180-1186.
[Rinninger 2001] Rinninger, F.; Brundert, M.; Brosch, I.; Donarski, N.; Budzinski, R.M.; Greten, H. Lipoprotein lipase mediates an increase in selective uptake of HDL-associated cholesteryl esters by cells in culture independent of scavenger receptor BI (2001), J. Lipid Res., 42, 1740-1751.
[McCoy 2002] McCoy, M.G.; Sun, G.S.; Marchadier, D.; Maugeais, C.; Glick, J.M.; Rader, D.J. Characterization of the lipolytic activity of endothelial lipase (2002), J. Lipid Res., 43, 921-929.
[Xu 2003] Xu, X.; Storkson, J.; Kim, S.; Sugimoto, K.; Park, Y.; Pariza, M.W. Short-term intake of conjugated linoleic acid inhibits lipoprotein lipase and glucose metabolism but does not enhance lipolysis in mouse adipose tissue (2003), J. Nutr., 133, 663-667.
[Davies 2001] Davies, P.J.; Berry, S.A.; Shipley, G.L.; Eckel, R.H.; Hennuyer, N.; Crombie, D.L.; Ogilvie, K.M.; Peinado-Onsurbe, J.; Fievet, C.; Leibowitz, M.D.; Heyman, R.A.; Auwerx, J. Metabolic effects of rexinoids: tissue-specific regulation of lipoprotein lipase activity (2001), Mol. Pharmacol., 59, 170-176.
[Makoveichuk 2004] Makoveichuk, E.; Castel, S.; Vilaro, S.; Olivecrona, G. Lipoprotein lipase-dependent binding and uptake of low density lipoproteins by THP-1 monocytes and macrophages: possible involvement of lipid rafts (2004), Biochim. Biophys. Acta, 1686, 37-49.
[Haugen 2004] Haugen, B.R.; Jensen, D.R.; Sharma, V.; Pulawa, L.K.; Hays, W.R.; Krezel, W.; Chambon, P.; Eckel, R.H. Retinoid X receptor gamma-deficient mice have increased skeletal muscle lipoprotein lipase activity and less weight gain when fed a high-fat diet (2004), Endocrinology, 145, 3679-3685.
[Kobayashi 2005] Kobayashi, J.; Kusunoki, M.; Murase, Y.; Kawashiri, M.; Higashikata, T.; Miwa, K.; Katsuda, S.; Takata, M.; Asano, A.; Nohara, A.; Inazu, A.; Mabuchi, H. Relationship of lipoprotein lipase and hepatic triacylglycerol lipase activity to serum adiponectin levels in Japanese hyperlipidemic men (2005), Horm. Metab. Res., 37, 505-509.
[Kiens 2004] Kiens, B.; Roepstorff, C.; Glatz, J.F.; Bonen, A.; Schjerling, P.; Knudsen, J.; Nielsen, J.N. Lipid-binding proteins and lipoprotein lipase activity in human skeletal muscle: influence of physical activity and gender (2004), J. Appl. Physiol., 97, 1209-1218.
[Kota 2005] Kota, R.S.; Ramana, C.V.; Tenorio, F.A.; Enelow, R.I.; Rutledge, J.C. Differential effects of lipoprotein lipase on tumor necrosis factor-alpha and interferon-gamma-mediated gene expression in human endothelial cells (2005), J. Biol. Chem., 280, 31076-31084.
[Zhang 2005] Zhang, L.; Lookene, A.; Wu, G.; Olivecrona, G. Calcium triggers folding of lipoprotein lipase into active dimers (2005), J. Biol. Chem., 280, 42580-42591.
[Liu 2005] Liu, E.; Kitajima, S.; Higaki, Y.; Morimoto, M.; Sun, H.; Watanabe, T.; Yamada, N.; Fan, J. High lipoprotein lipase activity increases insulin sensitivity in transgenic rabbits (2005), Metabolism, 54, 132-138.
[Jindrichova 2006] Jindrichova, E.; Kratochvilova, S.; Kovar, J. Glucose administration downregulates lipoprotein lipase activity in vivo. A study using repeated intravenous fat tolerance test (2006), Physiol. Res., 0, 1-19.
[Andreo 2007] Andreo, U.; Maillard, P.; Kalinina, O.; Walic, M.; Meurs, E.; Martinot, M.; Marcellin, P.; Budkowska, A. Lipoprotein lipase mediates hepatitis C virus (HCV) cell entry and inhibits HCV infection (2007), Cell. Microbiol., 9, 2445-2456.
[Cerne 2007] Cerne, D.; Melkic, E.; Trost, Z.; Sok, M.; Marc, J. Lipoprotein lipase activity and gene expression in lung cancer and in adjacent noncancer lung tissue (2007), Exp. Lung Res., 33, 217-225.
[Dallinga-Thie 2007] Dallinga-Thie, G.M.; Zonneveld-de Boer, A.J.; van Vark-van der Zee, L.C.; van Haperen, R.; van Gent, T.; Jansen, H.; De Crom, R.; van Tol, A. Appraisal of hepatic lipase and lipoprotein lipase activities in mice (2007), J. Lipid Res., 48, 2788-2791.
[Jindrichova 2007] Jindrichova, E.; Kratochvilova, S.; Kovar, J. Glucose administration downregulates lipoprotein lipase activity in vivo: a study using repeated intravenous fat tolerance test (2007), Physiol. Res., 56, 175-181.
[Kewalramani 2008] Kewalramani, G.; Puthanveetil, P.; Kim, M.S.; Wang, F.; Lee, V.; Hau, N.; Beheshti, E.; Ng, N.; Abrahani, A.; Rodrigues, B. Acute dexamethasone-induced increase in cardiac lipoprotein lipase requires activation of both Akt and stress kinases (2008), Am. J. Physiol. Endocrinol. Metab., 295, E137-E147.
[Yamashita 2008] Yamashita, H.; Bharadwaj, K.G.; Ikeda, S.; Park, T.S.; Goldberg, I.J. Cardiac metabolic compensation to hypertension requires lipoprotein lipase (2008), Am. J. Physiol. Endocrinol. Metab., 295, E705-E713.
[Sakayama 2008] Sakayama, K.; Kidani, T.; Tanji, N.; Yamamoto, H.; Masuno, H. The synthesis and activity of lipoprotein lipase in the subcutaneous adipose tissue of patients with musculoskeletal sarcomas (2008), Anticancer Res., 28, 2081-2086.
[Takahashi 2008] Takahashi, M.; Hiyama, Y.; Yokoyama, M.; Yu, S.; Hu, Y.; Melford, K.; Bensadoun, A.; Goldberg, I.J. In vivo arterial lipoprotein lipase expression augments inflammatory responses and impairs vascular dilatation (2008), Arterioscler. Thromb. Vasc. Biol., 28, 455-462.
[Unal 2008] Unal, R.; Pokrovskaya, I.; Tripathi, P.; Monia, B.P.; Kern, P.A.; Ranganathan, G. Translational regulation of lipoprotein lipase in adipocytes: depletion of cellular protein kinase Calpha activates binding of the C subunit of protein kinase A to the 3-untranslated region of the lipoprotein lipase mRNA (2008), Biochem. J., 413, 315-322.
[Chou 2008] Chou, Y.C.; Tsai, Y.C.; Chen, C.M.; Chen, S.M.; Lee, J.A. Determination of lipoprotein lipase activity in post heparin plasma of streptozotocin-induced diabetic rats by high-performance liquid chromatography with fluorescence detection (2008), Biomed. Chromatogr., 22, 502-510.
[Ricart-Jane 2008] Ricart-Jane, D.; Casanovas, A.; Jane, N.; Gonzalez, M.A.; Buira-Morell, I.; Ribera, J.; Llobera, M.; Lopez-Tejero, M.D. Nitric oxide and the release of lipoprotein lipase from white adipose tissue (2008), Cell. Physiol. Biochem., 22, 525-530.
[Kim 2008] Kim, M.S.; Wang, F.; Puthanveetil, P.; Kewalramani, G.; Hosseini-Beheshti, E.; Ng, N.; Wang, Y.; Kumar, U.; Innis, S.; Proud, C.G.; Abrahani, A.; Rodrigues, B. Protein kinase D is a key regulator of cardiomyocyte lipoprotein lipase secretion after diabetes (2008), Circ. Res., 103, 252-260.
[Jose Ibanez 2008] Jose Ibanez, A.; Peinado-Onsurbe, J.; Sanchez, E.; Cerda-Reverter, J.M.; Prat, F. Lipoprotein lipase (LPL) is highly expressed and active in the ovary of European sea bass (Dicentrarchus labrax L.), during gonadal development (2008), Comp. Biochem. Physiol. A, 150, 347-354.
[Boualga 2009] Boualga, A.; Prost, J.; Taleb-Senouci, D.; Krouf, D.; Kharoubi, O.; Lamri-Senhadji, M.; Belleville, J.; Bouchenak, M. Purified chickpea or lentil proteins impair VLDL metabolism and lipoprotein lipase activity in epididymal fat, but not in muscle, compared to casein, in growing rats (2009), Eur. J. Nutr., 48, 162-169.
[Chen 2009] Chen, P.; Jou, Y.S.; Fann, C.S.; Chen, J.W.; Chung, C.M.; Lin, C.Y.; Wu, S.Y.; Kang, M.J.; Chen, Y.C.; Jong, Y.S.; Lo, H.M.; Kang, C.S.; Chen, C.C.; Chang, H.C.; Huang, N.K.; Wu, Y.L.; Pan, W.H. Lipoprotein lipase variants associated with an endophenotype of hypertension: hypertension combined with elevated triglycerides (2009), Hum. Mutat., 30, 49-55.
[Tory 2008] Tory, R.; Sachs-Barrable, K.; Hill, J.S.; Wasan, K.M. Cyclosporine A and rapamycin induce in vitro cholesteryl ester transfer protein activity, and suppress lipoprotein lipase activity in human plasma (2008), Int. J. Pharm., 358, 219-223.
[Gin 2008] Gin, P.; Yin, L.; Davies, B.S.; Weinstein, M.M.; Ryan, R.O.; Bensadoun, A.; Fong, L.G.; Young, S.G.; Beigneux, A.P. The acidic domain of GPIHBP1 is important for the binding of lipoprotein lipase and chylomicrons (2008), J. Biol. Chem., 283, 29554-29562.
[Weinstein 2008] Weinstein, M.M.; Yin, L.; Beigneux, A.P.; Davies, B.S.; Gin, P.; Estrada, K.; Melford, K.; Bishop, J.R.; Esko, J.D.; Dallinga-Thie, G.M.; Fong, L.G.; Bensadoun, A.; Young, S.G. Abnormal patterns of lipoprotein lipase release into the plasma in GPIHBP1-deficient mice (2008), J. Biol. Chem., 283, 34511-34518.
[Shan 2009] Shan, L.; Yu, X.C.; Liu, Z.; Hu, Y.; Sturgis, L.T.; Miranda, M.L.; Liu, Q. The angiopoietin-like proteins ANGPTL3 and ANGPTL4 inhibit lipoprotein lipase activity through distinct mechanisms (2009), J. Biol. Chem., 284, 1419-1424.
[Chang 2009] Chang, Y.T.; Chang, M.C.; Su, T.C.; Liang, P.C.; Su, Y.N.; Kuo, C.H.; Wei, S.C.; Wong, J.M. Lipoprotein lipase mutation S447X associated with pancreatic calcification and steatorrhea in hyperlipidemic pancreatitis (2009), J. Clin. Gastroenterol., 43, 591-596.
[Pak-Dek 2008] Pak-Dek, M.S.; Abdul-Hamid, A.; Osman, A.; Soh, C.S. Inhibitory effect of Morinda citrifolia L. on lipoprotein lipase activity (2008), J. Food Sci., 73, C595-C598.
[Chen 2008] Chen, G.; Luo, Y.; Ji, B.; Li, B.; Guo, Y.; Li, Y.; Su, W.; Xiao, Z. Effect of polysaccharide from Auricularia auricula on blood lipid metabolism and lipoprotein lipase activity of ICR mice fed a cholesterol-enriched diet (2008), J. Food Sci., 73, H103-H108.
[Imamura 2008] Imamura, S.; Kobayashi, J.; Nakajima, K.; Sakasegawa, S.; Nohara, A.; Noguchi, T.; Kawashiri, M.A.; Inazu, A.; Deeb, S.S.; Mabuchi, H.; Brunzell, J.D. A novel method for measuring human lipoprotein lipase and hepatic lipase activities in postheparin plasma (2008), J. Lipid Res., 49, 1431-1437.
[Maingrette 2008] Maingrette, F.; Li, L.; Renier, G. C-reactive protein enhances macrophage lipoprotein lipase expression (2008), J. Lipid Res., 49, 1926-1935.
[Jensen 2008] Jensen, D.R.; Knaub, L.A.; Konhilas, J.P.; Leinwand, L.A.; MacLean, P.S.; Eckel, R.H. Increased thermoregulation in cold-exposed transgenic mice overexpressing lipoprotein lipase in skeletal muscle: an avian phenotype? (2008), J. Lipid Res., 49, 870-879.
[Goldberg 2009] Goldberg, I.G.; Eckel, R.H.; Abumrad, N.A. Regulation of fatty acid uptake into tissues: lipoprotein lipase- and CD36-mediated pathways (2009), J. Lipid Res., 50, S86-S90.
[Davies 2008] Davies, B.S.; Waki, H.; Beigneux, A.P.; Farber, E.; Weinstein, M.M.; Wilpitz, D.C.; Tai, L.J.; Evans, R.M.; Fong, L.G.; Tontonoz, P.; Young, S.G. The expression of GPIHBP1, an endothelial cell binding site for lipoprotein lipase and chylomicrons, is induced by peroxisome proliferator-activated receptor-gamma (2008), Mol. Endocrinol., 22, 2496-2504.
[Shearer 2008] Shearer, G.C.; Newman, J.W. Lipoprotein lipase releases esterified oxylipins from very low-density lipoproteins (2008), Prostaglandins Leukot. Essent. Fatty Acids, 79, 215-222.
[Glisic 2008] Glisic, S.; Arrigo, P.; Alavantic, D.; Perovic, V.; Prljic, J.; Veljkovic, N. Lipoprotein lipase: A bioinformatics criterion for assessment of mutations as a risk factor for cardiovascular disease (2008), Proteins Struct. Funct. Bioinform., 70, 855-862.
[Harris 2008] Harris, S.M.; Harvey, E.J.; Hughes, T.R.; Ramji, D.P. The interferon- -mediated inhibition of lipoprotein lipase gene transcription in macrophages involves casein kinase 2- and phosphoinositide-3-kinase-mediated regulation of transcription factors Sp1 and Sp3 (2008), Cell. Signal., 20, 2296-2301.
[Yau 2009] Yau, M.H.; Wang, Y.; Lam, K.S.; Zhang, J.; Wu, D.; Xu, A. A highly conserved motif within the NH2-terminal coiled-coil domain of angiopoietin-like protein 4 confers its inhibitory effects on lipoprotein lipase by disrupting the enzyme dimerization (2009), J. Biol. Chem., 284, 11942-11952.
[Liu 2008] Liu, L.; Heneghan, J.F.; Michael, G.J.; Stanish, L.F.; Egertova, M.; Rittenhouse, A.R. L- and N-current but not M-current inhibition by M1 muscarinic receptors requires DAG lipase activity (2008), J. Cell. Physiol., 216, 91-100.
[Holmes 2011] Holmes, R.S.; Vandeberg, J.L.; Cox, L.A. Comparative studies of vertebrate lipoprotein lipase: a key enzyme of very low density lipoprotein metabolism (2011), Comp. Biochem. Physiol. D, 6, 224-234.
[Nielsen 2010] Nielsen, J.; Lindegaard, M.; Friis-Hansen, L.; Almstrup, K.; Leffers, H.; Nielsen, L.; Rajpert-De Meyts, E. Lipoprotein lipase and endothelial lipase in human testis and in germ cell neoplasms (2010), Int. J. Androl., 33, e207-e215.
[Wassef 2011] Wassef, L.; Quadro, L. Uptake of dietary retinoids at the maternal-fetal barrier: in vivo evidence for the role of lipoprotein lipase and alternative pathways (2011), J. Biol. Chem., 286, 32198-32207.
[Nishitsuji 2011] Nishitsuji, K.; Hosono, T.; Uchimura, K.; Michikawa, M. Lipoprotein lipase is a novel amyloid beta (Abeta)-binding protein that promotes glycosaminoglycan-dependent cellular uptake of Abeta in astrocytes (2011), J. Biol. Chem., 286, 6393-6401.
[Basu 2011] Basu, D.; Manjur, J.; Jin, W. Determination of lipoprotein lipase activity using a novel fluorescent lipase assay (2011), J. Lipid Res., 52, 826-832.
[Donahoo 2011] Donahoo, W.T.; Stob, N.R.; Ammon, S.; Levin, N.; Eckel, R.H. Leptin increases skeletal muscle lipoprotein lipase and postprandial lipid metabolism in mice (2011), Metab. Clin. Exp., 60, 438-443.
[Wang 2010] Wang, X.; Sun, W.; Xu, E. The expression and activity of brain lipoprotein lipase is increased after acute cerebral ischemia-reperfusion in rats (2010), Neuropathology, 30, 131-139.
[Wang 2011] Wang, Y.; Tong, J.; Li, S.; Zhang, R.; Chen, L.; Wang, Y.; Zheng, M.; Wang, M.; Liu, G.; Dai, Y.; Zhao, Y.; Li, N. Over-expression of human lipoprotein lipase in mouse mammary glands leads to reduction of milk triglyceride and delayed growth of suckling pups (2011), PLoS ONE, 6, e20895.
[Voss 2011] Voss, C.V.; Davies, B.S.; Tat, S.; Gin, P.; Fong, L.G.; Pelletier, C.; Mottler, C.D.; Bensadoun, A.; Beigneux, A.P.; Young, S.G. Mutations in lipoprotein lipase that block binding to the endothelial cell transporter GPIHBP1 (2011), Proc. Natl. Acad. Sci. USA, 108, 7980-7984.
[Shimizu 2010] Shimizu, Y.; Hishiki, T.; Sugiyama, K.; Ogawa, K.; Funami, K.; Kato, A.; Ohsaki, Y.; Fujimoto, T.; Takaku, H.; Shimotohno, K. Lipoprotein lipase and hepatic triglyceride lipase reduce the infectivity of hepatitis C virus (HCV) through their catalytic activities on HCV-associated lipoproteins (2010), Virology, 407, 152-159.
[Badia-Villanueva 2014] Badia-Villanueva, M.; Carulla, P.; Carrascal, M.; Abian, J.; Llobera, M.; Casanovas, A.; Dolores Lopez-Tejero, M. Lipoprotein lipase isoelectric point isoforms in humans (2014), Biochem. Biophys. Res. Commun., 445, 480-485.
[Bartelt 2013] Bartelt, A.; Weigelt, C.; Cherradi, M.L.; Niemeier, A.; Toedter, K.; Heeren, J.; Scheja, L. Effects of adipocyte lipoprotein lipase on de novo lipogenesis and white adipose tissue browning (2013), Biochim. Biophys. Acta, 1831, 934-942.
[Kersten 2014] Kersten, S. Physiological regulation of lipoprotein lipase (2014), Biochim. Biophys. Acta, 1841, 919-933.
[Feng 2014] Feng, D.; Huang, Q.Y.; Liu, K.; Zhang, S.C.; Liu, Z.H. Comparative studies of zebrafish Danio rerio lipoprotein lipase (lpl) and hepatic lipase (lipc) genes belonging to the lipase gene family: evolution and expression pattern (2014), J. Fish Biol., 85, 329-342.
[Wang 2013] Wang, Z.; Li, S.; Sun, L.; Fan, J.; Liu, Z. Comparative analyses of lipoprotein lipase, hepatic lipase, and endothelial lipase, and their binding properties with known inhibitors (2013), PLoS ONE, 8, e72146.
[Lee 2015] Lee, J.; Oh, Y.; Choi, Y.; Choi, E.; Kim, K.; Park, J.; Kim, M. Dynamic kinetic resolution of diarylmethanols with an activated lipoprotein lipase (2015), ACS Catal., 5, 683-689 .
[Wang 2018] Wang, A.; Yang, W.; Liu, F.; Wang, Z.; Cang, P.; Yin, X.; Yu, Y.; Qiao, G.; Ni, J. Cloning and characterization of lipoprotein lipase (LPL) and the effects of dietary lipid levels on the expression of LPL in the redlip mullet (Liza haematocheila) (2018), Aquacult. Nutr., 24, 832-841 .
[Hayne 2017] Hayne, C.K.; Lafferty, M.J.; Eglinger, B.J.; Kane, J.P.; Neher, S.B. Biochemical analysis of the lipoprotein lipase truncation variant, LPLS447X, reveals increased lipoprotein uptake (2017), Biochemistry, 56, 525-533 .
[Ding 2015] Ding, Y.; Ni, X.; Gu, M.; Li, S.; Huang, H.; Hu, Y. Knoevenagel condensation of aromatic aldehydes with active methylene compounds catalyzed by lipoprotein lipase (2015), Catal. Commun., 64, 101-104 .
[Bruce 2018] Bruce, K.D.; Gorkhali, S.; Given, K.; Coates, A.M.; Boyle, K.E.; Macklin, W.B.; Eckel, R.H. Lipoprotein lipase is a feature of alternatively-activated microglia and may facilitate lipid uptake in the CNS during demyelination (2018), Front. Mol. Neurosci., 11, 57 .
[Reimund 2017] Reimund, M.; Kovrov, O.; Olivecrona, G.; Lookene, A. Lipoprotein lipase activity and interactions studied in human plasma by isothermal titration calorimetry (2017), J. Lipid Res., 58, 279-288 .
[Oh 2016] Oh, Y.; Choi, Y.; Yun, I.; Lee, E.; Kim, K.; Kim, M. Nearly aqueous-like activity of lipoprotein lipase treated with glucose-headed surfactant in organic solvent (2016), J. Mol. Catal. B, 134, 148-153 .
[Zemankova 2015] Zemankova, K.; Makoveichuk, E.; Vlasakova, Z.; Olivecrona, G.; Kovar, J. Acute alcohol consumption downregulates lipoprotein lipase activity in vivo (2015), Metab. Clin. Exp., 64, 1592-1596 .
[Heerwagen 2018] Heerwagen, M.J.R.; Gumina, D.L.; Hernandez, T.L.; Van Pelt, R.E.; Kramer, A.W.; Janssen, R.C.; Jensen, D.R.; Powell, T.L.; Friedman, J.E.; Winn, V.D.; Barbour, L.A. Placental lipoprotein lipase activity is positively associated with newborn adiposity (2018), Placenta, 64, 53-60 .
[Soendergaard 2017] Soendergaard, E.; Andersen, I.R.; Soerensen, L.P.; Gormsen, L.C.; Nielsen, S. Lipoprotein lipase activity does not predict very low-density lipoprotein-triglyceride fatty acid oxidation during exercise (2017), Scand. J. Med. Sci. Sports, 27, 474-481 .
[Fu 2015] Fu, Z.; Abou-Samra, A.B.; Zhang, R. A lipasin/Angptl8 monoclonal antibody lowers mouse serum triglycerides involving increased postprandial activity of the cardiac lipoprotein lipase (2015), Sci. Rep., 5, 18502 .